ARMCX3 (armadillo repeat containing, X-linked 3)
Signalling relations curated in SPIKE. Organism: Homo sapiens.

Interacts with: CLTC (IP) [PMID 16169070]; PER3 [PMID 19304657]; IMMT (IP) [PMID 16169070, 16713569]